Pathway figure: A schematic diagram depicting the two independent pathways involved in downregulation of Nrg1 protein during hyphal initiation
Paper: Candida albicans hyphal initiation and elongation. Yang Lu, et al. Trends Microbiol. ;22(12):707-714. PMC4256103, F1
Possible Homo sapiens genes, matched automatically to the figure's text: UBR1, STK25, NRG1

Caption: A schematic diagram depicting the two independent pathways involved in downregulation of Nrg1 protein during hyphal initiation. NRG1 transcriptional downregulation requires the activation of the cAMP-PKA pathway, whereas Nrg1 protein degradation requires release from farnesol inhibition. The function of genes indicated by white boxes is activated, and the function of genes in gray boxes is repressed. Red lines represent active regulatory relationships; gray lines represent relationships that are inactive.
